UMP biosynthesis via salvage pathway in Shewanella halifaxensis (strain HAW-EB4)

Class: Pyrimidine metabolism

Sub-pathway: UMP from uracil
Step 1 of 1: Uracil phosphoribosyltransferase, gene upp (Shal_1681), UniProt B0TPW8, EC 2.4.2.9
  UMP + diphosphate = 5-phospho-alpha-D-ribose 1-diphosphate + uracil [RHEA:13017]
  Cofactors: Mg(2+)
  Regulation: Allosterically activated by GTP.
  Evidence for the pathway: by sequence model

Sub-pathway: UMP from uridine
Step 1 of 1: Uridine kinase, gene udk (Shal_2379), UniProt B0TJ03, EC 2.7.1.48
  uridine + ATP = UMP + ADP + H(+) [RHEA:16825]
  cytidine + ATP = CMP + ADP + H(+) [RHEA:24674]
  Location: Cytoplasm
  Evidence for the pathway: by sequence model
